1-carboxybiuret amidohydrolase
KEGG reaction R12333

Equation
1-Carboxybiuret + H2O <=> Urea-1,3-dicarboxylate + Ammonia

Compounds
- H2O (C00001, H2O)
- Ammonia (C00014, NH3)
- 1-Carboxybiuret (C22084, C3H5N3O4)
- Urea-1,3-dicarboxylate (C22085, C3H4N2O5)

Substrate-product pairs
- 1-Carboxybiuret / Urea-1,3-dicarboxylate (RC01287)

Pathways
- Atrazine degradation (map00791)
- Metabolic pathways (map01100)
- Microbial metabolism in diverse environments (map01120)

Enzymes
- 1-carboxybiuret hydrolase (EC 3.5.1.131)

Orthologs
- 1-carboxybiuret hydrolase (atzE, K19837)
